di-myo-inositol phosphate biosynthesis

Source: MetaCyc pathway diagram

Processes:
1. D-glucopyranose 6-phosphate => Ins(3)P
   catalysed by: myo-inositol-3-monophosphate synthase; 1L-inositol 1-phosphate synthase (inhibited by 2-deoxyglucose 6-phosphate, NADH); Rv0046c; inositol-1-phosphate synthase (needs or is activated by Zn2+, Mn2+); inositol-3-phosphate synthase
2. H+ + CTP + Ins(3)P => CDP-1L-myo-inositol + diphosphate
   catalysed by: AF0263
3. CDP-1L-myo-inositol + Ins(3)P => H+ + CMP + bis(1L-myo-inositol) 3,1'-phosphate 1-phosphate
   catalysed by: AF0263
4. H2O + bis(1L-myo-inositol) 3,1'-phosphate 1-phosphate => phosphate + L,L-di-myo-inositol 1,3'-phosphate

Identifier: PWY-6664
